AMFR (autocrine motility factor receptor)
Signalling relations curated in SPIKE. Organism: Homo sapiens.

Interacts with: UBE2G2 (Y2H) [PMID 17145710, 17353931]; UBE2D1 (Y2H) [PMID 19690564]; UBE2D3 (Y2H) [PMID 19690564]; UBE2D2 (Y2H) [PMID 19690564]; UBE2T (Y2H) [PMID 19690564]; ZMYND10 (Y2H) [PMID 19690564]; UBE2D4 (Y2H) [PMID 19690564]